Agmatine biosynthesis in Shewanella woodyi (strain ATCC 51908 / MS32)

Class: Amine and polyamine biosynthesis

Sub-pathway: agmatine from L-arginine
Step 1 of 1: Biosynthetic arginine decarboxylase, gene speA (Swoo_2057), UniProt B1KRD4, EC 4.1.1.19
  L-arginine + H(+) = agmatine + CO2 [RHEA:17641]
  Cofactors: Mg(2+), pyridoxal 5'-phosphate
  Function: Catalyzes the biosynthesis of agmatine from arginine.
  Evidence for the pathway: by sequence model
